Variant: TGM3 mutation
KEGG variant 7053v1, Homo sapiens
Type: Loss of function
Gene: TGM3  protein-glutamine gamma-glutamyltransferase E

Variations
* mutations; OmimVar: 600238

Networks
* Cornified envelope formation (nt06545)

Diseases
* Uncombable hair syndrome (H01796)

References
* U Basmanav FB et al. Mutations in Three Genes Encoding Proteins Involved in Hair Shaft Formation Cause Uncombable Hair Syndrome. Am J Hum Genet 99:1292-1304 (2016) doi:10.1016/j.ajhg.2016.10.004
